quercetin 3-O-glucopyranoside
Oryctolagus cuniculus, Comparative Toxicogenomics Database, MeSH C110309

Interactions in context:
- ALOX15 protein results in increased degradation of quercetin 3-O-glucopyranoside (PMID 9448720)
- quercetin 3-O-glucopyranoside inhibits the reaction [ALOX15 protein results in increased abundance of cholesteryl ester hydroperoxide] (PMID 9448720)
- quercetin 3-O-glucopyranoside inhibits the reaction [ALOX15 protein results in increased degradation of alpha-Tocopherol] (PMID 9448720)

Effects on cell and tissue processes:
- quercetin 3-O-glucopyranoside inhibits the reaction [ALOX15 protein results in increased lipoprotein lipid oxidation] (PMID 9448720)
